MNXR150187: reaction in the MetaNetX namespace

Reaction: Succinic aldehyde (MNXM12965) + 5-fluorouracil (MNXM1368741) + [Oxidized NADPH---hemoprotein reductase] (MNXM729103) + H2O (WATER) = [Reduced NADPH---hemoprotein reductase] (MNXM728239) + O2 (MNXM735438) + Tegafur (MNXM9133)
Not balanced or not checked.
Compounds:
- Succinic aldehyde (MNXM12965; chebi:80762), C4H6O2, charge 0, SMILES O=CCCC=O
- 5-fluorouracil (MNXM1368741; chebi:46345), C4H3FN2O2, charge 0, SMILES O=C1NC=C(F)C(=O)N1
- [Oxidized NADPH---hemoprotein reductase] (MNXM729103; keggC:C03161)
- H2O (WATER; mnx:WATER), H2O, charge 0, SMILES [H]O[H]
- [Reduced NADPH---hemoprotein reductase] (MNXM728239; keggC:C03024)
- O2 (MNXM735438; chebi:15379), O2, charge 0, SMILES O=O
- Tegafur (MNXM9133; chebi:32188), C8H9FN2O3, charge 0, SMILES O=C1NC(=O)N(C2CCCO2)C=C1F
EC numbers: 1.14.14.-

The same reaction in each source database:
- KEGG R08225: Tegafur + [Reduced NADPH---hemoprotein reductase] + Oxygen <=> 5-FU + Succinic aldehyde + [Oxidized NADPH---hemoprotein reductase] + H2O
